A biochemical reaction

## Equation
3-Methylbutanoyl-CoA + S-Adenosyl-L-methionine <=> CoA + 5'-Methylthioadenosine + N-Isovaleryl-L-homoserine lactone

## Compounds
  CoA (C00010, C21H36N7O16P3S)
  S-Adenosyl-L-methionine (C00019, C15H22N6O5S)
  5'-Methylthioadenosine (C00170, C11H15N5O3S)
  3-Methylbutanoyl-CoA (C02939, C26H44N7O17P3S)
  N-Isovaleryl-L-homoserine lactone (C20673, C9H15NO3)

## Substrate-product pairs
  CoA / 3-Methylbutanoyl-CoA (RC00004)
  S-Adenosyl-L-methionine / 5'-Methylthioadenosine (RC00021)

The reaction described above: isovaleryl-CoA:S-adenosyl-L-methionine isovaleryltranserase (lactone-forming, methylthioadenosine-releasing)
KEGG reaction R10526

## Enzymes
  isovaleryl-homoserine lactone synthase (EC 2.3.1.228)

## Cross-references
  RHEA: 37474
